Pathway: Mycolic acid biosynthesis
KEGG reference pathway map00074
Class: Metabolism > Lipid metabolism

Mycolic acids are alpha-alkyl, beta-hydroxy long-chain fatty acids, which are essential components of the cell walls of mycobacteria and related bacteria such as Nocardia and Rhodococcus. The structures of mycolic acids are composed of a meromycolic chain and an alpha-branch. Functional groups and carbon chain lengths vary depending on the genus, species and strain levels of bacteria. Corynebacteria also synthesize mycolic acids, called corynomycolic acids, which are shorter and less modified than mycobacterial mycolic acids. In mycobacteria, the biosynthetic pathway starts with de novo synthesis and elongation of fatty acids by FAS I and FAS II, respectively. FAS II products undergo further elongation, desaturation and modification to produce meromycolic acids, while carboxylation of very-long-chain acyl-CoA further elongated by FAS I yields carboxyacyl-CoA (alpha-branch). Mycolic beta-ketoester formed by condensation of the activated meromycolic chain and the carboxylated acyl chain, upon reduction, leads to the mature mycolate, TMM (trehalose monomycolate). Mycolyltransferase (Ag85) then catalyzes the transfer of a mycolate from TMM to the cell wall arabinogalactan and to other TMMs to form mAGP and TDM (trehalose dimycolate), respectively.

[Meromycolic acid biosynthesis, initiation and elongation FAS II (KasA and KasB) (module M00886)]
Step 1: Acetyl-CoA => Malonyl-CoA. Reaction R00742: ATP + Acetyl-CoA + HCO3- <=> ADP + Orthophosphate + Malonyl-CoA [EC 6.4.1.2]. Catalysed by acetyl-CoA/propionyl-CoA/long-chain acyl-CoA carboxylase, biotin carboxylase, biotin carboxyl carrier protein (bccA, pccA, K11263); acetyl-CoA/propionyl-CoA carboxylase carboxyl transferase subunit (accD6, K18472).
Step 2: Malonyl-CoA + Acyl-carrier protein => Malonyl-[acyl-carrier protein]. Reaction R01626: Malonyl-CoA + Acyl-carrier protein <=> CoA + Malonyl-[acyl-carrier protein] [EC 2.3.1.39, 2.3.1.85, 2.3.1.86, 2.3.1.-]. Catalysed by [acyl-carrier-protein] S-malonyltransferase (fabD, MCAT, K00645); fatty acid synthase, bacteria type (fas, K11533). Genes: human MCAT; budding yeast MCT1; Arabidopsis EMB3147; E. coli fabD.
Step 3: Long-chain acyl-CoA + Malonyl-[acyl-carrier protein] => Long-chain 3-oxoacyl-[acyl-carrier protein]. Reaction R13257: Long-chain acyl-CoA + Malonyl-[acyl-carrier protein] <=> Long-chain 3-oxoacyl-[acyl-carrier protein] + CoA + CO2 [EC 2.3.1.301]. Catalysed by mycobacterial beta-ketoacyl-[acyl-carrier protein] synthase III (mtfabH, K11608).
Step 4: From the product of step 2: Long-chain acyl-[acyl-carrier protein] + Malonyl-[acyl-carrier protein] => Long-chain 3-oxoacyl-[acyl-carrier protein]. Reaction R13258: Long-chain acyl-[acyl-carrier protein] + Malonyl-[acyl-carrier protein] <=> Long-chain 3-oxoacyl-[acyl-carrier protein] + CO2 + Acyl-carrier protein [EC 2.3.1.293]. Catalysed by meromycolic acid 3-oxoacyl-[acyl-carrier protein] synthase I (kasA, K11609).
Step 5: Long-chain 3-oxoacyl-[acyl-carrier protein] => Long-chain (3R)-3-hydroxyacyl-[acyl-carrier protein]. Reaction R13259: Long-chain (3R)-3-hydroxyacyl-[acyl-carrier protein] + NADP+ <=> Long-chain 3-oxoacyl-[acyl-carrier protein] + NADPH + H+ [EC 1.1.1.-]. Catalysed by meromycolic acid 3-oxoacyl-[acyl-carrier protein] reductase (mabA, K11610).
Step 6: Long-chain (3R)-3-hydroxyacyl-[acyl-carrier protein] => Long-chain trans-2-enoyl-[acyl-carrier protein]. Reaction R13260: Long-chain (3R)-3-hydroxyacyl-[acyl-carrier protein] <=> Long-chain trans-2-enoyl-[acyl-carrier protein] + H2O [EC 4.2.1.-]. Catalysed by meromycolic acid (3R)-3-hydroxyacyl-[acyl-carrier protein] dehydratase HadA (hadA, K27071); meromycolic acid (3R)-3-hydroxyacyl-[acyl-carrier protein] dehydratase HadB (hadB, K27072); meromycolic acid (3R)-3-hydroxyacyl-[acyl-carrier protein] dehydratase HadAB (hadAB, K27689).
Step 7: Long-chain trans-2-enoyl-[acyl-carrier protein] => Long-chain acyl-[acyl-carrier protein]. Reaction R13261: Long-chain acyl-[acyl-carrier protein] + NAD+ <=> Long-chain trans-2-enoyl-[acyl-carrier protein] + NADH + H+ [EC 1.3.1.118]. Catalysed by meromycolic acid enoyl-[acyl-carrier protein] reductase (inhA, K11611).
Step 8: From the product of step 2: Very-long-chain acyl-[acyl-carrier protein] + Malonyl-[acyl-carrier protein] => Very-long-chain 3-oxoacyl-[acyl-carrier protein]. Reaction R13262: Very-long-chain acyl-[acyl-carrier protein] + Malonyl-[acyl-carrier protein] <=> Very-long-chain 3-oxoacyl-[acyl-carrier protein] + CO2 + Acyl-carrier protein [EC 2.3.1.293]. Catalysed by meromycolic acid 3-oxoacyl-[acyl-carrier protein] synthase I (kasA, K11609).
Step 9: Very-long-chain 3-oxoacyl-[acyl-carrier protein] => Very-long-chain (3R)-3-hydroxyacyl-[acyl-carrier protein]. Reaction R13263: Very-long-chain (3R)-3-hydroxyacyl-[acyl-carrier protein] + NADP+ <=> Very-long-chain 3-oxoacyl-[acyl-carrier protein] + NADPH + H+ [EC 1.1.1.-]. Catalysed by meromycolic acid 3-oxoacyl-[acyl-carrier protein] reductase (mabA, K11610).
Step 10: Very-long-chain (3R)-3-hydroxyacyl-[acyl-carrier protein] => Very-long-chain trans-2-enoyl-[acyl-carrier protein]. Reaction R13264: Very-long-chain (3R)-3-hydroxyacyl-[acyl-carrier protein] <=> Very-long-chain trans-2-enoyl-[acyl-carrier protein] + H2O [EC 4.2.1.-]. Catalysed by meromycolic acid (3R)-3-hydroxyacyl-[acyl-carrier protein] dehydratase HadA (hadA, K27071); meromycolic acid (3R)-3-hydroxyacyl-[acyl-carrier protein] dehydratase HadB (hadB, K27072); meromycolic acid (3R)-3-hydroxyacyl-[acyl-carrier protein] dehydratase HadAB (hadAB, K27689).
Step 11: Very-long-chain trans-2-enoyl-[acyl-carrier protein] => Very-long-chain acyl-[acyl-carrier protein]. Reaction R13265: Very-long-chain acyl-[acyl-carrier protein] + NAD+ <=> Very-long-chain trans-2-enoyl-[acyl-carrier protein] + NADH + H+ [EC 1.3.1.118]. Catalysed by meromycolic acid enoyl-[acyl-carrier protein] reductase (inhA, K11611).
Step 12: From the product of step 2: Ultra-long-chain mono-unsaturated acyl-[acyl-carrier protein] + Malonyl-[acyl-carrier protein] => Ultra-long-chain mono-unsaturated 3-oxo-fatty acyl-[acyl-carrier protein]. Reaction R13266: Ultra-long-chain mono-unsaturated acyl-[acyl-carrier protein] + Malonyl-[acyl-carrier protein] <=> Ultra-long-chain mono-unsaturated 3-oxo-fatty acyl-[acyl-carrier protein] + CO2 + Acyl-carrier protein [EC 2.3.1.293]. Catalysed by meromycolic acid 3-oxoacyl-[acyl-carrier protein] synthase I (kasA, K11609).
Step 13: Ultra-long-chain mono-unsaturated 3-oxo-fatty acyl-[acyl-carrier protein] => Ultra-long-chain mono-unsaturated (3R)-3-hydroxyacyl-[acyl-carrier protein]. Reaction R13267: Ultra-long-chain mono-unsaturated (3R)-3-hydroxyacyl-[acyl-carrier protein] + NADP+ <=> Ultra-long-chain mono-unsaturated 3-oxo-fatty acyl-[acyl-carrier protein] + NADPH + H+ [EC 1.1.1.-]. Catalysed by meromycolic acid 3-oxoacyl-[acyl-carrier protein] reductase (mabA, K11610).
Step 14: Ultra-long-chain mono-unsaturated (3R)-3-hydroxyacyl-[acyl-carrier protein] => Ultra-long-chain mono-unsaturated trans-2-enoyl-[acyl-carrier protein]. Reaction R13268: Ultra-long-chain mono-unsaturated (3R)-3-hydroxyacyl-[acyl-carrier protein] <=> Ultra-long-chain mono-unsaturated trans-2-enoyl-[acyl-carrier protein] + H2O [EC 4.2.1.-]. Catalysed by meromycolic acid (3R)-3-hydroxyacyl-[acyl-carrier protein] dehydratase HadA (hadA, K27071); meromycolic acid (3R)-3-hydroxyacyl-[acyl-carrier protein] dehydratase HadB (hadB, K27072); meromycolic acid (3R)-3-hydroxyacyl-[acyl-carrier protein] dehydratase HadAB (hadAB, K27689).
Step 15: Ultra-long-chain mono-unsaturated trans-2-enoyl-[acyl-carrier protein] => Ultra-long-chain mono-unsaturated acyl-[acyl-carrier protein]. Reaction R13269: Ultra-long-chain mono-unsaturated acyl-[acyl-carrier protein] + NAD+ <=> Ultra-long-chain mono-unsaturated trans-2-enoyl-[acyl-carrier protein] + NADH + H+ [EC 1.3.1.118]. Catalysed by meromycolic acid enoyl-[acyl-carrier protein] reductase (inhA, K11611).
Step 16: From the product of step 2: Ultra-long-chain di-unsaturated acyl-[acyl-carrier protein] + Malonyl-[acyl-carrier protein] => Ultra-long-chain di-unsaturated 3-oxo-fatty acyl-[acyl-carrier protein]. Reaction R13270: Ultra-long-chain di-unsaturated acyl-[acyl-carrier protein] + Malonyl-[acyl-carrier protein] <=> Ultra-long-chain di-unsaturated 3-oxo-fatty acyl-[acyl-carrier protein] + CO2 + Acyl-carrier protein [EC 2.3.1.294]. Catalysed by meromycolic acid 3-oxoacyl-[acyl-carrier protein] synthase II (kasB, K27070).
Step 17: Ultra-long-chain di-unsaturated 3-oxo-fatty acyl-[acyl-carrier protein] => Ultra-long-chain di-unsaturated (3R)-3-hydroxyacyl-[acyl-carrier protein]. Reaction R13271: Ultra-long-chain di-unsaturated (3R)-3-hydroxyacyl-[acyl-carrier protein] + NADP+ <=> Ultra-long-chain di-unsaturated 3-oxo-fatty acyl-[acyl-carrier protein] + NADPH + H+ [EC 1.1.1.-]. Catalysed by meromycolic acid 3-oxoacyl-[acyl-carrier protein] reductase (mabA, K11610).
Step 18: Ultra-long-chain di-unsaturated (3R)-3-hydroxyacyl-[acyl-carrier protein] => Ultra-long-chain di-unsaturated trans-2-enoyl-[acyl-carrier protein]. Reaction R13272: Ultra-long-chain di-unsaturated (3R)-3-hydroxyacyl-[acyl-carrier protein] <=> Ultra-long-chain di-unsaturated trans-2-enoyl-[acyl-carrier protein] + H2O [EC 4.2.1.-]. Catalysed by meromycolic acid (3R)-3-hydroxyacyl-[acyl-carrier protein] dehydratase HadB (hadB, K27072); meromycolic acid (3R)-3-hydroxyacyl-[acyl-carrier protein] dehydratase HadC (hadC, K27073); meromycolic acid (3R)-3-hydroxyacyl-[acyl-carrier protein] dehydratase HadD (hadD, K27074).
Step 19: Ultra-long-chain di-unsaturated trans-2-enoyl-[acyl-carrier protein] => Ultra-long-chain di-unsaturated acyl-[acyl-carrier protein]. Reaction R13273: Ultra-long-chain di-unsaturated acyl-[acyl-carrier protein] + NAD+ <=> Ultra-long-chain di-unsaturated trans-2-enoyl-[acyl-carrier protein] + NADH + H+ [EC 1.3.1.118]. Catalysed by meromycolic acid enoyl-[acyl-carrier protein] reductase (inhA, K11611).

[Mycolic acid biosynthesis, meromycolic acid + alpha-carboxyacyl-CoA + trehalose => TMM => TDM/mAGP/GMM (module M00887)]
Step 1: Very-long-chain acyl-CoA => Very-long-chain alpha-carboxyacyl-CoA. Reaction R13256: ATP + Very-long-chain acyl-CoA + HCO3- <=> ADP + Orthophosphate + Very-long-chain alpha-carboxyacyl-CoA [EC 6.4.1.-]. Catalysed by acetyl-CoA/propionyl-CoA/long-chain acyl-CoA carboxylase, biotin carboxylase, biotin carboxyl carrier protein (bccA, pccA, K11263); long-chain acyl-CoA carboxylase carboxyl transferase subunit (accD4, K27093); propionyl-CoA/long-chain acyl-CoA carboxylase carboxyl transferase subunit (accD5, K27094); acyl-CoA carboxylase epsilon subunit (accE5, accE, K27095).
Step 2: New starting compound: Meromycolic acid => Meromycoloyl-[acp Pks13]. Reaction R13274: ATP + Meromycolic acid + Acyl-carrier protein <=> AMP + Diphosphate + Meromycoloyl-[acp Pks13] [EC 6.2.1.-]. Catalysed by fatty acyl-AMP ligase FadD32 (fadD32, K12428).
Step 3: Meromycoloyl-[acp Pks13] + Very-long-chain alpha-carboxyacyl-CoA + alpha,alpha-Trehalose => Trehalose mycolic-beta-ketoester. Reaction R13275: Meromycoloyl-[acp] + Very-long-chain alpha-carboxyacyl-CoA + alpha,alpha-Trehalose <=> Trehalose mycolic-beta-ketoester + CoA + CO2 + Acyl-carrier protein. Catalysed by polyketide synthase 13 (pks13, K12437).
Step 4: Trehalose mycolic-beta-ketoester => Trehalose monomycolate. Reaction R13276: Trehalose monomycolate + NADP+ <=> Trehalose mycolic-beta-ketoester + NADPH + H+. Catalysed by mycolic acid reductase (cmrA, K27306).
Step 5: Trehalose monomycolate => Trehalose dimycolate. Reaction R13277: 2 Trehalose monomycolate <=> alpha,alpha-Trehalose + Trehalose dimycolate [EC 2.3.1.122]. Catalysed by diacylglycerol O-acyltransferase / trehalose O-mycolyltransferase / mycolyltransferase Ag85 (fbp, K18851).
Step 6: From the product of step 4: Trehalose monomycolate => mAGP. Reaction R13278: Trehalose monomycolate + AGP <=> alpha,alpha-Trehalose + mAGP [EC 2.3.1.-]. Catalysed by diacylglycerol O-acyltransferase / trehalose O-mycolyltransferase / mycolyltransferase Ag85 (fbp, K18851).
Step 7: From the product of step 4: Trehalose monomycolate + D-Glucose => Glucose monomycolate. Reaction R13280: Trehalose monomycolate + D-Glucose <=> alpha,alpha-Trehalose + Glucose monomycolate [EC 2.3.1.-]. Catalysed by diacylglycerol O-acyltransferase / trehalose O-mycolyltransferase / mycolyltransferase Ag85 (fbp, K18851).

[Further reactions]
* Trehalose dimycolate => Mycolic acid. Reaction R13279: Trehalose dimycolate + H2O <=> Mycolic acid + Trehalose monomycolate. Catalysed by trehalose dimycolate hydrolase (tdmh, K27308); trehalose dimycolate hydrolase (cut3, tdmh, K27359).
* Apo-[acyl-carrier protein] => Acyl-carrier protein. Reaction R01625: CoA + Apo-[acyl-carrier protein] <=> Adenosine 3',5'-bisphosphate + Acyl-carrier protein [EC 2.7.8.7, 2.7.8.-]. Catalysed by holo-[acyl-carrier protein] synthase (acpS, K00997); enterobactin synthetase component D / holo-[acyl-carrier protein] synthase (entD, pptT, K02362). Genes: budding yeast PPT2; E. coli acpS, entD.

[Other orthologs on the map]
* F420-dependent hydroxymycolic acid dehydrogenase (fgd2, K00120) [EC 1.1.98.-]
* acyl-[acyl-carrier protein] desaturase (FAB2, SSI2, K03921) [EC 1.14.19.2, 1.14.19.11, 1.14.19.26]
* acyl-[acyl-carrier protein] desaturase (desA2, K03922) [EC 1.14.19.2, 1.14.19.-]
* mycolic acid methyltransferase UmaA (umaA, K26590) [EC 2.1.1.-]
* cyclopropane mycolic acid synthase PcaA (pcaA, umaA2, K26591)
* hydroxy mycolic acid synthase MmaA4 (mmaA4, hma, K26592)
* methoxy mycolic acid synthase MmaA3 (mmaA3, K26593)
* mycolic acid methyltransferase MmaA1 (mmaA1, K26594) [EC 2.1.1.-]
* cyclopropane mycolic acid synthase MmaA2 (mmaA2, K26595)
* cyclopropane mycolic acid synthase CmaA2 (cmaA2, K26596)

[Modules]
* Mycolic acid biosynthesis, meromycolic acid + alpha-carboxyacyl-CoA + trehalose => TMM => TDM/mAGP/GMM (M00887)
* Meromycolic acid biosynthesis, initiation and elongation FAS II (KasA) (M00885)
* Meromycolic acid biosynthesis, initiation and elongation FAS II (KasA and KasB) (M00886)

[Related pathways]
* Fatty acid biosynthesis (map00061)
* Starch and sucrose metabolism (map00500)
* Arabinogalactan biosynthesis - Mycobacterium (map00572)

[References]
* Takayama K et al. Pathway to synthesis and processing of mycolic acids in Mycobacterium tuberculosis. Clin Microbiol Rev 18:81-101 (2005) doi:10.1128/CMR.18.1.81-101.2005
* PaweLczyk J and Kremer L. The Molecular Genetics of Mycolic Acid Biosynthesis. Microbiol Spectr 2:MGM2-0003-2013 (2014) doi:10.1128/microbiolspec.MGM2-0003-2013
* Marrakchi H et al. Mycolic acids: structures, biosynthesis, and beyond. Chem Biol 21:67-85 (2014) doi:10.1016/j.chembiol.2013.11.011
* Quemard A. New Insights into the Mycolate-Containing Compound Biosynthesis and Transport in  Mycobacteria. Trends Microbiol 24:725-738 (2016) doi:10.1016/j.tim.2016.04.009
* Di Capua CB et al. Unveiling the Biosynthetic Pathway for Short Mycolic Acids in Nontuberculous Mycobacteria: Mycobacterium smegmatis MSMEG_4301 and Its Ortholog Mycobacterium  abscessus MAB_1915 Are Essential for the Synthesis of alpha'-Mycolic Acids. Microbiol Spectr 10:e0128822 (2022) doi:10.1128/spectrum.01288-22
* Gago G et al. Fatty acid biosynthesis in actinomycetes. FEMS Microbiol Rev 35:475-97 (2011) doi:10.1111/j.1574-6976.2010.00259.x
* Batt SM et al. The thick waxy coat of mycobacteria, a protective layer against antibiotics and the host's immune system. Biochem J 477:1983-2006 (2020) doi:10.1042/BCJ20200194
* Cantaloube S et al. The Mycobacterium tuberculosis FAS-II dehydratases and methyltransferases define  the specificity of the mycolic acid elongation complexes. PLoS One 6:e29564 (2011) doi:10.1371/journal.pone.0029564
* Sacco E et al. The missing piece of the type II fatty acid synthase system from Mycobacterium tuberculosis. Proc Natl Acad Sci U S A 104:14628-33 (2007) doi:10.1073/pnas.0704132104
* Slama N et al. The changes in mycolic acid structures caused by hadC mutation have a dramatic  effect on the virulence of Mycobacterium tuberculosis. Mol Microbiol 99:794-807 (2016) doi:10.1111/mmi.13266
* Slayden RA and Barry CE 3rd. The role of KasA and KasB in the biosynthesis of meromycolic acids and isoniazid resistance in Mycobacterium tuberculosis. Tuberculosis (Edinb) 82:149-60 (2002) doi:10.1054/tube.2002.0333
* Lefebvre C et al. HadD, a novel fatty acid synthase type II protein, is essential for alpha- and epoxy-mycolic acid biosynthesis and mycobacterial fitness. Sci Rep 8:6034 (2018) doi:10.1038/s41598-018-24380-5
* Lefebvre C et al. Discovery of a novel dehydratase of the fatty acid synthase type II critical for ketomycolic acid biosynthesis and virulence of Mycobacterium tuberculosis. Sci Rep 10:2112 (2020) doi:10.1038/s41598-020-58967-8
* Bories P et al. HadBD dehydratase from Mycobacterium tuberculosis fatty acid synthase type II: A singular structure for a unique function. Protein Sci 33:e4964 (2024) doi:10.1002/pro.4964
* Gavalda S et al. The polyketide synthase Pks13 catalyzes a novel mechanism of lipid transfer in  mycobacteria. Chem Biol 21:1660-9 (2014) doi:10.1016/j.chembiol.2014.10.011
* Portevin D et al. A polyketide synthase catalyzes the last condensation step of mycolic acid biosynthesis in mycobacteria and related organisms. Proc Natl Acad Sci U S A 101:314-9 (2004) doi:10.1073/pnas.0305439101
* Backus KM et al. The three Mycobacterium tuberculosis antigen 85 isoforms have unique substrates  and activities determined by non-active site regions. J Biol Chem 289:25041-53 (2014) doi:10.1074/jbc.M114.581579
* Puech V et al. Evidence for a partial redundancy of the fibronectin-binding proteins for the transfer of mycoloyl residues onto the cell wall arabinogalactan termini of  Mycobacterium tuberculosis. Mol Microbiol 44:1109-22 (2002) doi:10.1046/j.1365-2958.2002.02953.x
* Matsunaga I et al. Mycolyltransferase-mediated glycolipid exchange in Mycobacteria. J Biol Chem 283:28835-41 (2008) doi:10.1074/jbc.M805776200
* Jackson M et al. Inactivation of the antigen 85C gene profoundly affects the mycolate content and alters the permeability of the Mycobacterium tuberculosis cell envelope. Mol Microbiol 31:1573-87 (1999) doi:10.1046/j.1365-2958.1999.01310.x
* Laval F et al. Investigating the function of the putative mycolic acid methyltransferase UmaA: divergence between the Mycobacterium smegmatis and Mycobacterium tuberculosis  proteins. J Biol Chem 283:1419-1427 (2008) doi:10.1074/jbc.M708859200
* Singh A et al. Identification of a Desaturase Involved in Mycolic Acid Biosynthesis in Mycobacterium smegmatis. PLoS One 11:e0164253 (2016) doi:10.1371/journal.pone.0164253
* Bailo R et al. The mycobacterial desaturase DesA2 is associated with mycolic acid biosynthesis. Sci Rep 12:6943 (2022) doi:10.1038/s41598-022-10589-y
* Barkan D et al. Redundant function of cmaA2 and mmaA2 in Mycobacterium tuberculosis cis cyclopropanation of oxygenated mycolates. J Bacteriol 192:3661-8 (2010) doi:10.1128/JB.00312-10
* Defelipe LA et al. Structural and mechanistic comparison of the Cyclopropane Mycolic Acid Synthases (CMAS) protein family of Mycobacterium tuberculosis. Biochem Biophys Res Commun 498:288-295 (2018) doi:10.1016/j.bbrc.2017.08.119
* Yuan Y and Barry CE 3rd. A common mechanism for the biosynthesis of methoxy and cyclopropyl mycolic acids in Mycobacterium tuberculosis. Proc Natl Acad Sci U S A 93:12828-33 (1996) PMID:8917504
* Purwantini E and Mukhopadhyay B. Rv0132c of Mycobacterium tuberculosis encodes a coenzyme F420-dependent hydroxymycolic acid dehydrogenase. PLoS One 8:e81985 (2013) doi:10.1371/journal.pone.0081985
* Bazet Lyonnet B et al. Functional reconstitution of the Mycobacterium tuberculosis long-chain acyl-CoA carboxylase from multiple acyl-CoA subunits. FEBS J 284:1110-1125 (2017) doi:10.1111/febs.14046
* Laneelle MA et al. Current knowledge on mycolic acids in Corynebacterium glutamicum and their relevance for biotechnological processes. Appl Microbiol Biotechnol 97:9923-30 (2013) doi:10.1007/s00253-013-5265-3
* Gande R et al. Acyl-CoA carboxylases (accD2 and accD3), together with a unique polyketide synthase (Cg-pks), are key to mycolic acid biosynthesis in Corynebacterianeae such as Corynebacterium glutamicum and Mycobacterium tuberculosis. J Biol Chem 279:44847-57 (2004) doi:10.1074/jbc.M408648200
* Gande R et al. The two carboxylases of Corynebacterium glutamicum essential for fatty acid and mycolic acid synthesis. J Bacteriol 189:5257-64 (2007) doi:10.1128/JB.00254-07
* Watanabe M et al. Location of functional groups in mycobacterial meromycolate chains; the recognition of new structural principles in mycolic acids. Microbiology (Reading) 148:1881-1902 (2002) doi:10.1099/00221287-148-6-1881
* PubMed ids linked to this entry: 10200974, 12010501, 12055308, 12464486, 14695899, 15308633, 15653820, 17483212, 17804795, 18006503, 18703502, 20472794, 21204864, 22216317, 24113823, 24349169, 24374164, 25028517, 25467124, 26104214, 26538472, 27268593, 27741286, 28222482, 28859976, 29662082, 35484172, 35862962, 38501584, 8917504, 32034201, 32470138
